Vmn1r190-ps (MGI:MGI:2182261)
GO-CAM causal activity model. Organism: Mus musculus.

Annotated activities:
- Vmn1r190-ps acts causally upstream of or within response to pheromone [PMID 11802169]
- Vmn1r190-ps has pheromone binding [PMID 11802169]
- Vmn1r190-ps has pheromone receptor activity [PMID 11802169]
Other statements:
- Vmn1r190-ps (located in plasma membrane) [PMID 11802169]